Category: 1.14.11.- Histone demethylases
Organism: Homo sapiens
Source: scConnect, family

Members (22):
JMJD6, KDM1A, KDM1B, KDM2A, KDM2B, KDM3A, KDM3B, KDM4A, KDM4B, KDM4C, KDM4D, KDM4E, KDM5A, KDM5B, KDM5C, KDM5D, KDM6A, KDM6B, KDM7A, KDM8, PHF2, PHF8